Organism: Bos taurus
Type: enzyme
General function: Involved in nucleic acid binding

Associated metabolites
trans-Aconitic acid

Protein: SF3B2 protein (gene SF3B2, UniProt A4FV01, BMDBP01664)